Pathway: flavonoid biosynthesis
Organism: Catharanthus roseus (Madagascar periwinkle) (Vinca rosea)

Class: Secondary metabolite biosynthesis

Member: Chalcone synthase, gene CHS, UniProt Q9ZRS4, EC 2.3.1.74
  (E)-4-coumaroyl-CoA + 3 malonyl-CoA + 3 H(+) = 2',4,4',6'-tetrahydroxychalcone + 3 CO2 + 4 CoA [RHEA:11128]
  Function: The primary product of this enzyme is 4,2',4',6'-tetrahydroxychalcone (also termed naringenin-chalcone or chalcone) which can under specific conditions spontaneously isomerize into naringenin.
